Organism: Homo sapiens

Regulation collected from pathway and interaction resources:
Binding partners, no direction known: IKBKG [InnateDB, Lit-BM-17; PMID 20098747]

Intercellular roles and location: intracellular

Target: MZT2A
Identifier: Q6P582
Protein name: Mitotic-spindle organizing protein 2A